BRG1 regulon (part 3 of 4)
Candida albicans SC5314, YEASTRACT+

Systematic name: C1_05140W_A
Product: GATA-type transcription factor BRG1
Targets: 5388 genes: 280 with DNA binding evidence, 5369 with expression evidence, 261 with both
Sign: positive means that the factor raises the gene's expression

CR_08350W_A, CR_08420W_A, CR_08710W_A, CR_08880C_A, SLP3, CR_09040W_A, CR_09090C_A, CR_09100C_A, CR_09140C_A, CR_09150W_A, CR_09390C_A, CR_09410W_A, CR_09490W_A, CR_09500C_A, CR_09640C_A, CR_09990W_A, CR_10170C_A, CR_10190C_A, CR_10200W_A, CR_10230W_A, CR_10260W_A, CR_10280W_A, CR_10420W_A, BPL1, CR_10640W_A,
CR_10800C_A, CSC25, CSH1, CSH3, CSO99, CSP37, CTA1, CTA26, CTA3, CTA4, CTA9, CTF1, CTF18, CTN1, CTN3, CUP9, CYB2, CYC1, CYK3, CYP5, CYR1, CZF1, DAK2, DAL4, DAL8,
DAO1, DBF2, DBP2, DCK2, DDI1, DED1, DEF1, DFG16, DIT1, DLD1, DOA4, DOS2, DOT1, DSL1, DUR32, DUR7, ECM15, ECM17, ECM21, ECM22, ECM29, ECM4, ECM42, ELA1, ENA2,
ENA21, ENP2, ERD1, ERG8, ERO1, ESP1, ETR1, EXO84, FAA4, FAB1, FAL1, FBP1, FCA1, FCR1, FCR3, FCY21, FET33, FGR10, FGR17, FGR24, FGR43, FHL1, FLC1, FLO8, FMP27,
FMP45, FPG1, FRE10, FRE9, FTH1, FUM11, FUN31, FUR4, GAD1, GAL10, GAP1, GCN2, GCN20, GCN5, GCY1, GDB1, GDE1, GDH2, GEA2, GEF2, GIM5, GIR2, GLC3, GLN1, GLO1,
GLO2, GLR1, GLT1, GLX3, GND1, GOR1, GPI19, GRP1, GRP2, GSL1, GSL2, GST2, GSY1, GTT11, GUT2, GVP36, GYP7, GYP8, HAC1, HAK1, HAL9, HAP41, HAP42, HBR1, HBR2,
HCA4, HCH1, HEM15, HEM4, HGH1, HGT13, HGT14, HGT17, HGT18, HGT2, HGT20, HGT7, HGT8, HIS7, HMX1, HNT1, HOC1, HOL2, HOS1, HOS3, HRK1, HRQ2, HRT1, HSE1, HSK3,
HSM3, HSP12, HSP30, HSP31, HSP60, HSP70, HSP78, HSP90, HST3, HTB1, HWP2, HXK1, HXT5, HYR4, HYU1, IDP2, IFD6, IFF4, IFF6, IFG3, IFK2, ILV3, IML1, IML2, IPK2,
ISA1, JAB1, KAR2, KEM1, KGD1, KGD2, KIC1, KIS2, KNS1, KRR1, KSP1, KTR4, LAP3, LAS1, LEM3, LEU1, LEU4, LEU42, LIG4, LIP1, LIP5, LKH1, LPD1, LPG20, LYP1,
LYS12, LYS144, LYS21, LYS9, MAF1, MCR1, MDG1, MDH1, MDJ1, MDS3, MEC1, MED10, MED4, MED7, MET13, MET16, MET3, MIG1, MIH1, MIR1, MLH3, MLP1, MNL1, MNN1, MNN12,
MNN14, MNN23, MNN4, MNN45, MNS1, MODF, MPH1, MRE11, MRF1, MSH2, MSI3, MSN4, MSS11, MTLA1, MTS1, MUM2, MUP1, MYO5, NAP1, NAT5, NCR1, NDE1, NEP1, NIK1, NIT3,
NOG1, NOT4, NOT5, NPL3, NRG1, NTF2, NUC2, NUP, NUP159, NUP82, OPT1, OPT3, OPT8, OPY2, ORF298, OXR1, PAD1, PAN1, PAN3, PCL1, PCL2, PCL5, PCL7, PCT1, PDR6,
PEP1, PET9, PEX1, PEX12, PEX19, PEX2, PGA27, PGA41, PGA43, PGA5, PGA53, PGA57, PGI1, PGK1, PHB2, PHHB, PHO87, PHO89, PHO91, PIL1, PIN4, PIR1, PKH2, PLB3, PLC1,
PMA1, PMT1, PNC1, PNG2, POL3, POP4, PPE1, PPR1, PR26, PRA1, PRC2, PRC3, PRE10, PRE2, PRE3, PRE5, PRE6, PRE8, PRE9, PRM9, PRN1, PRN3, PRN4, PRP13, PRP42,
PRP45, PRP5, PSP1, PST1, PSY2, PTC2, PTP2, PTR3, PUP1, PUP2, PUS7, PWP2, PYC2, QCR7, QDR2, RAD2, RAD3, RAD50, RAD7, RAD9, RAS2, RAT1, RAX2, RBR3, RBT1,
RBT7, RCK2, RCY1, REG1, REP1, RFA1, RFG1, RFX1, RGS2, RGT1, RHD1, RIM20, RIM9, RMS1, ROA1, ROB1, ROD1, RPG1A, RPL18, RPM2, RPN1, RPN10, RPN2, RPN3, RPN4,
RPN6, RPN7, RPN8, RPP0, RPR1, RPR2, RPS20, RPS27A, RPS5, RPT1, RPT2, RPT4, RPT5, RPT6, RRN11, RRP6, RTG1, RVS162, RXT3, SAC6, SAM35, SAM51, SAP10, SAP6, SAP9,
SAP98, SBA1, SCH9, SCL1, SCR1, SDH1, SDH12, SDH2, SEC2, SEC5, SEC7, SER1, SFL1, SFT2, SFU1, SHM2, SHP1, SIM1, SIP5, SIS1, SKI3, SKP1, SLA1, SLA2, SLF1,
KER1, SLY41, SMC6, SMF12, SMI1B, SNF2, SNL1, SNU114, SNX4, SOD1, SOD2, SOD3, SOH1, SOK1, SOU1, SPE1, SPO11, SPO75, SPR28, SPT7, SRB8, SRB9, SRP101, SSC1, SSD1,
SSK2, SSO2, SSP96, SST2, SSU81, STE18, STE23, STI1, STP1, STP4, STT4, SUI1, SUL2, SUP35, SWD1, SWE1, SYN8, SYS3, TDH3, TEA1, TEP1, TERT, TFC4, TFG1, TFS1,
THI6, TIF, TIF4631, TIP120, TKL1, TLO1, TLO13, TOM1, TOS4, TPK1, TPO2, TPO3, TPO5, TPS2, TRA1, TRM1, TRM12, TRP4, TRP99, TRX1, TRY4, TRY5, TSC2, TTR1, TUS1,
UBC4, UBC8, UBP6, UFE1, UGA1, UGA11, UGA2, UGA3, UGT51C1, UME1, URA2, URA4, USO1, USO6, UTP4, VID27, VPS13, VPS15, VPS16, VPS22, VPS23, VPS24, VPS27, VPS4, VPS41,
VPS53, VPS70, WAL1, WAR1, WH11, WHI3, WOR2, WOR4, WSC1, WSC4, XOG1, YAE1, YAK1, YCF1, YCP4, YDC1, YDJ1, YIM1, YMC2, YMX6, YOR1, YOX1, YWP1, ZCF1, ZCF10,
ZCF11, ZCF13, ZCF17, ZCF18, ZCF24, ZCF25, ZCF26, ZCF29, ZCF9, ZNC1, ZPR1, ZRT101, ZWF1, tR(UCU)3

RNA-seq analysis - WT vs TF Deletion (indirect evidence; PMID 39078139). Strain SC5314. Condition: Grown overnight in 5 mL YPD at 30 °C, then inoculated into RPMI-1640 for biofilm-like conditions (OD600 = 0.5; 37 °C, static, sealed vials, 30 h). Transcription factor gene deletion. Genes positively regulated (1897):
AAT1, AAT21, ABP2, ACC1, ACH1, ACS1, ACS2, ADA2, ADE2, ADH1, ADH2, ADH4, ADH5, ADR1, AFG1, AGA1, AGC1, AGE1, AHR1, AIP2, ALD5, ALD6, ALG6, ALG9, ALO1,
ALS1, ALS2, ALS3, ALS7, ALT1, AMN1, AMS1, AOX2, APE3, APN2, ARD, ARF1, ARF2, ARF3, ARG81, ARG83, ARH2, ARL3, ARO8, ARO9, ARP8, ARR3, ASN1, ASR3, ATG15,
ATO1, ATO6, ATO9, ATP20, AUR1, AVT7, AXL1, AXL2, BAS1, BBC1, BDF1, BEM1, BEM2, BFR1, BGL2, BGL22, BLP1, BMH1, BMS1, BMT1, BMT4, BMT5, BNA4, BNI1, BNI4,
BOI2, BRE1, BRG1, BTA1, BUB3, BUD14, BUD2, BUD20, C1_00090W_A, C1_00100C_A, C1_00190C_A, C1_00200C_A, C1_00210C_A, C1_00270W_A, ATG18, C1_00460W_A, C1_00520W_A, C1_00660C_A, C1_00790W_A, C1_00880W_A, ORC6, C1_01130W_A, HOT1, C1_01400C_A, C1_01510W_A,
C1_01620C_A, C1_01710W_A, C1_01720C_A, C1_01840C_A, C1_01860W_A, C1_01910W_A, C1_01950C_A, C1_01970W_A, C1_02040C_A, C1_02160W_A, ATG5, C1_02210W_A, C1_02220C_A, C1_02320C_A, C1_02690C_A, PMP5, C1_02730W_A, C1_03120W_A, C1_03280W_A, ARP7, C1_03370W_A, C1_03470C_A, C1_03490W_A, C1_03600W_A, C1_03720C_A,
C1_03750W_A, C1_03870C_A, C1_03880C_A, C1_03960C_A, IFD1, C1_04090C_A, C1_04110W_A, C1_04180W_A, C1_04220C_A, C1_04280C_A, C1_04370C_A, C1_04460C_A, C1_04490W_A, C1_04580C_A, C1_04590W_A, C1_04820C_A, C1_05120W_A, C1_05150C_A, C1_05160C_A, C1_05320C_A, C1_05330C_A, C1_05440C_A, C1_05450W_A, C1_05540C_A, C1_05550C_A,
C1_05690C_A, C1_05790W_A, C1_05890W_A, C1_05900W_A, C1_05920W_A, C1_05950C_A, C1_05970W_A, SKY1, C1_06190C_A, C1_06200W_A, C1_06360W_A, C1_06620C_A, C1_06630W_A, C1_06640C_A, NAA20, C1_06860W_A, C1_06870C_A, C1_06920C_A, C1_07010W_A, C1_07040C_A, C1_07060C_A, C1_07130C_A, C1_07150W_A, C1_07160C_A, C1_07360W_A,
C1_07450W_A, C1_07490C_A, C1_07530W_A, C1_07560W_A, C1_07640C_A, C1_07650W_A, C1_07660W_A, C1_07980C_A, C1_07990C_A, C1_08240C_A, C1_08340C_A, C1_08350C_A, C1_08610C_A, C1_08630W_A, C1_08690W_A, C1_08700W_A, C1_08730W_A, C1_08770W_A, C1_08960W_A, C1_08970W_A, MNN47, C1_09210C_A, C1_09220W_A, C1_09320C_A, C1_09430W_A,
C1_09650W_A, C1_09770W_A, C1_09780C_A, C1_09790C_A, CUB1, C1_10060C_A, C1_10110W_A, C1_10120C_A, C1_10190W_A, C1_10240C_A, GPC1, C1_10580C_A, C1_10590W_A, C1_10840C_A, C1_10850W_A, C1_10890C_A, C1_10980W_A, C1_11050W_A, C1_11080W_A, C1_11180C_A, C1_11250W_A, C1_11260C_A, C1_11270W_A, C1_11510C_A, C1_11580W_A,
C1_11670W_A, YSF3, CIS312, C1_11720W_A, C1_11730W_A, C1_11800C_A, C1_11850W_A, C1_11880W_A, C1_12040W_A, C1_12330W_A, C1_12370W_A, C1_12470W_A, C1_12480W_A, C1_12530C_A, C1_12570C_A, C1_12580W_A, C1_12610W_A, MMS2, C1_12750C_A, C1_12760W_A, C1_12820C_A, C1_12830C_A, C1_12840W_A, C1_12860C_A, C1_12900W_A,
C1_12980W_A, C1_12990W_A, C1_13000W_A, C1_13040C_A, C1_13100W_A, C1_13130C_A, C1_13250W_A, CGA1, C1_13500C_A, C1_13560W_A, C1_13690C_A, C1_13810W_A, C1_13820C_A, ZMS1, C1_14180W_A, C1_14190C_A, C1_14320C_A, C1_14330W_A, C1_14350W_A, C1_14530W_A, C1_14630C_A, C2_00110W_A, HMA1, C2_00220C_A, C2_00230W_A,
C2_00270C_A, C2_00280C_A, C2_00320W_A, C2_00360C_A, C2_00560W_A, C2_00600C_A, C2_00690W_A, C2_00740C_A, C2_00750W_A, C2_00760C_A, C2_00770W_A, C2_00790C_A, C2_00940W_A, C2_01030W_A, VPS54, C2_01340W_A, C2_01450C_A, C2_01650W_A, C2_01660C_A, C2_01690W_A, C2_01870C_A, C2_01910W_A, C2_02040W_A, C2_02050C_A, C2_02130C_A,
C2_02170W_A, ZRT3, C2_02190C_A, ZRC1, C2_02230C_A, C2_02280W_A, C2_02300W_A, C2_02390W_A, C2_02570W_A, SDH8, C2_02650C_A, C2_02720W_A, C2_02790C_A, C2_02870W_A, C2_03020C_A, C2_03420C_A, C2_03500W_A, C2_03530W_A, C2_03570C_A, C2_04000C_A, C2_04070C_A, C2_04090W_A, C2_04160W_A, C2_04180C_A, RIM111,
C2_04400W_A, C2_04500W_A, C2_04610C_A, C2_04620W_A, C2_04670W_A, C2_04740C_A, C2_04750W_A, C2_04820W_A, C2_04870C_A, C2_04960C_A, C2_05040C_A, C2_05130W_A, C2_05270W_A, C2_05380W_A, C2_05510C_A, C2_05570C_A, C2_05580W_A, C2_05770W_A, C2_05910W_A, C2_05980C_A, C2_05990C_A, C2_06320W_A, C2_06440C_A, C2_06510W_A, C2_06560W_A,
C2_06570C_A, SKY2, C2_06610C_A, C2_06630C_A, C2_06740W_A, C2_06920C_A, C2_06930C_A, C2_06950C_A, C2_06990W_A, HSH49, C2_07180W_A, C2_07220W_A, C2_07250C_A, C2_07270W_A, C2_07290W_A, C2_07390C_A, C2_07580W_A, C2_07650C_A, C2_07690W_A, C2_07700C_A, C2_07710W_A, C2_07720C_A, C2_07770C_A, C2_07840W_A, C2_08020C_A,
C2_08030W_A, C2_08090W_A, C2_08100W_A, C2_08320C_A, C2_08330W_A, C2_08340C_A, C2_08390W_A, C2_08400C_A, C2_08420W_A, C2_08620W_A, C2_08630C_A, C2_08700C_A, IRF1, C2_08910C_A, C2_08920W_A, C2_08950W_A, C2_08960C_A, C2_09000C_A, C2_09050C_A, C2_09100C_A, C2_09280C_A, C2_09340W_A, PPR11, C2_09420W_A, RHA1,
C2_09510C_A, C2_09540W_A, C2_09710C_A, C2_09760W_A, C2_09800C_A, C2_09850C_A, C2_09870W_A, C2_09880C_A, C2_09970C_A, C2_09980W_A, C2_10130W_A, C2_10320C_A, MIG2, C2_10600W_A, C2_10700C_A, C2_10790C_A, C2_10820C_A, C2_10830W_A, C3_00010C_A, C3_00030C_A, C3_00130C_A, C3_00140W_A, C3_00150W_A, C3_00160C_A, C3_00170C_A,
C3_00190W_A, C3_00230C_A, C3_00400C_A, C3_00610W_A, C3_00620C_A, C3_00990C_A, C3_01020W_A, C3_01060W_A, C3_01100W_A, C3_01130C_A, C3_01190C_A, SCM3, C3_01800C_A, PAL1, C3_01940C_A, C3_02260C_A, C3_02270W_A, C3_02290W_A, C3_02330C_A, C3_02410C_A, STH1, YSY6, C3_02570W_A, C3_02660W_A, C3_02690C_A,
C3_02710W_A, C3_02720W_A, C3_02750W_A, C3_02790W_A, C3_02890C_A, C3_02900W_A, C3_02910W_A, C3_02980C_A, C3_02990C_A, C3_03000W_A, C3_03210W_A, C3_03370C_A, C3_03570C_A, C3_03770C_A, C3_03780W_A, C3_04150W_A, C3_04330C_A, C3_04540C_A, C3_04620C_A, C3_04630W_A, C3_04650W_A, C3_04720C_A, C3_04750W_A, C3_04840C_A, C3_04870W_A,
C3_04920C_A, C3_05150W_A, C3_05360C_A, C3_05640W_A, C3_05750C_A, C3_05760W_A, C3_05880C_A, C3_05950W_A, HAL3, C3_05990C_A, C3_06140W_A, C3_06150W_A, C3_06240C_A, C3_06270C_A, C3_06280W_A, C3_06290W_A, C3_06400C_A, C3_06420C_A, C3_06490W_A, C3_06550C_A, C3_06560W_A, C3_06660C_A, C3_06670C_A, C3_06700C_A, C3_06710W_A,
C3_07070C_A, DRS2, C3_07280C_A, C3_07290W_A, C3_07330W_A, C3_07370W_A, C3_07430W_A, EVP1, C3_07540C_A, C3_07550C_A, C3_07570C_A, C3_07580W_A, C3_07740W_A, C3_07800C_A, C3_07840C_A, C3_07850W_A, C3_07940W_A, C4_00050W_A, C4_00070C_A, C4_00080C_A, C4_00190W_A, C4_00250W_A, C4_00260W_A, C4_00410W_A, C4_00460C_A,
C4_00530C_A, C4_00660W_A, C4_00680W_A, C4_00710W_A, C4_00840W_A, C4_00880W_A, C4_00950C_A, C4_01220C_A, C4_01230C_A, C4_01240C_A, C4_01280C_A, C4_01290W_A, C4_01300W_A, C4_01420W_A, C4_01430C_A, C4_01510W_A, C4_01580C_A, C4_01590C_A, C4_01710C_A, C4_01720C_A, C4_01760W_A, C4_01800W_A, C4_01860C_A, C4_01960C_A, C4_01970W_A,
C4_01990W_A, C4_02330C_A, C4_02340W_A, C4_02450W_A, C4_02510W_A, C4_02520C_A, C4_02570C_A, C4_02660W_A, C4_02690W_A, C4_02740W_A, C4_02860W_A, C4_02920W_A, C4_02930W_A, C4_03000C_A, MGM1, C4_03040W_A, C4_03080W_A, C4_03090W_A, C4_03170W_A, C4_03200C_A, C4_03230C_A, C4_03290W_A, C4_03410W_A, C4_03460C_A, C4_03480C_A,
C4_03500C_A, C4_03600C_A, C4_03880W_A, C4_03990C_A, C4_04020C_A, C4_04040W_A, C4_04110W_A, C4_04120C_A, C4_04160W_A, C4_04240C_A, C4_04300C_A, C4_04380C_A, C4_04390W_A, C4_04400C_A, C4_04560C_A, C4_04620C_A, C4_04660C_A, C4_04760C_A, C4_04930C_A, C4_05250W_A, C4_05310W_A, C4_05330C_A, C4_05340W_A, C4_05350W_A, C4_05440C_A,
C4_05580C_A, C4_05790W_A, C4_05800C_A, C4_05820W_A, C4_05830W_A, C4_05900C_A, C4_05970W_A, NUM11, C4_06420W_A, C4_06430C_A, C4_06440C_A, TCA17, C4_06620C_A, C4_06660W_A, C4_06730C_A, C4_06850C_A, C4_06910W_A, C4_06950W_A, C4_07040W_A, C4_07060W_A, C4_07080C_A, C4_07140W_A, C4_07210W_A, C4_07220C_A, C4_07260W_A,
C5_00060C_A, C5_00170W_A, C5_00280C_A, C5_00380W_A, C5_00390C_A, C5_00400C_A, C5_00510W_A, C5_00530W_A, C5_00600C_A, C5_00780C_A, C5_00790C_A, C5_00800C_A, SET5, C5_01030W_A, C5_01070C_A, C5_01090C_A, C5_01220W_A, C5_01230C_A, C5_01260W_A, C5_01290C_A, C5_01490C_A, C5_01590W_A, C5_01980C_A, C5_01990W_A, C5_02020C_A,
C5_02040W_A, C5_02070C_A, C5_02190C_A, C5_02330W_A, OPY1, SRG1, C5_02590C_A, C5_02620C_A, C5_02640W_A, C5_02680W_A, C5_02690W_A, C5_02780W_A, C5_03030W_A, C5_03040W_A, RUT1, C5_03150W_A, C5_03210C_A, C5_03300C_A, C5_03430W_A, C5_03570W_A, C5_03710C_A, C5_03800W_A, C5_03870C_A, CSU52, C5_03930C_A,
C5_03950W_A, C5_03960W_A, CWC25, C5_04170W_A, C5_04180W_A, C5_04320C_A, C5_04380C_A, C5_04390C_A, C5_04410C_A, C5_04540C_A, C5_04690C_A, C5_04940W_A, C5_05040W_A, C5_05060C_A, C5_05200C_A, C5_05210W_A, C5_05360C_A, C6_00080C_A, RHT1, C6_00170C_A, C6_00260W_A, C6_00290W_A, C6_00380C_A, C6_00390W_A, C6_00400C_A,
C6_00810C_A, C6_00920W_A, C6_00930C_A, C6_01400W_A, C6_01520W_A, C6_01560W_A, C6_01870C_A, C6_01940W_A, C6_02020C_A, SLM2, C6_02090C_A, CMI1, C6_02200C_A, C6_02210W_A, C6_02230W_A, C6_02300C_A, C6_02330W_A, C6_02420W_A, C6_02540C_A, C6_02650C_A, C6_02790C_A, C6_02800W_A, C6_02880W_A, C6_02930W_A, C6_03090W_A,
C6_03260W_A, C6_03290W_A, C6_03300C_A, C6_03310W_A, C6_03360C_A, C6_03370W_A, C6_03380W_A, C6_03430C_A, C6_03550C_A, C6_03800C_A, PHO80, C6_03960W_A, C6_03990C_A, C6_04140C_A, C6_04150W_A, C6_04250W_A, C6_04400W_A, C6_04410C_A, C6_04420W_A, C6_04480C_A, C7_00030W_A, C7_00040C_A, C7_00140C_A, C7_00190W_A, C7_00230W_A,
C7_00260C_A, C7_00310C_A, C7_00350C_A, C7_00410C_A, C7_00430W_A, C7_00760C_A, C7_00770W_A, C7_00880C_A, C7_00910C_A, C7_00920C_A, KEX1, C7_01060W_A, MSC3, C7_01100C_A, C7_01150W_A, C7_01210C_A, C7_01230C_A, C7_01380W_A, C7_01390W_A, C7_01490W_A, C7_01500W_A, C7_01510W_A, C7_01600W_A, C7_01610W_A, C7_01650W_A,
C7_01700W_A, C7_01720W_A, C7_01910C_A, C7_02110W_A, C7_02210W_A, C7_02220C_A, C7_02290W_A, C7_02370W_A, C7_02420C_A, C7_02430C_A, C7_02450W_A, LSM4, C7_02600C_A, C7_02610C_A, C7_02630W_A, C7_02850W_A, C7_02920W_A, C7_02930C_A, C7_03150W_A, C7_03160W_A, C7_03200C_A, C7_03280C_A, C7_03380W_A, C7_03410C_A, C7_03480W_A,
C7_03500W_A, C7_03660C_A, C7_03760W_A, C7_03890C_A, C7_04160W_A, CAN2, CAN3, CAP1, CAP4, CAR1, CAT2, CBF1, CBP1, CBR1, CCC2, CDA2, CDC10, CDC11, CDC12, CDC14, CDC15, CDC19, CDC20, CDC28, CDC3,
CDC34, CDC4, CDC42, CDC5, CDC50, CDC6, CDC60, CDC7, CDG1, CDR1, CDR11, CDR2, CDR4, CEF1, CEF3, CEK1, CEK2, CET1, CFL11, CFL4, CFL5, CHA1, CHK1, CHL4, CHO1,
CHS1, CHS3, CHS4, CHS8, CHT2, CHT3, CIP1, CIT1, CKS1, CLB2, CLG1, CLN3, CM_00340W, CNH1, COB, COX1, COX11, COX13, COX15, COX17, COX19, COX5, COX8, COX9, CPH1,
CPH2, CRC1, CRG1, CRH11, CRH12, CRL1, CRZ1, CR_00040C_A, CR_00090C_A, CR_00110W_A, CR_00130C_A, CR_00160C_A, CR_00270C_A, CR_00280C_A, CR_00290W_A, CR_00310C_A, CR_00380W_A, CR_00430C_A, VHR1, CR_00750C_A, CR_00990W_A, CR_01420W_A, GPI15, CR_01490C_A, CR_01510C_A,
CR_01570W_A, CR_01630C_A, ACU1, CR_01670W_A, CR_01720W_A, BIO4, CR_02100C_A, FRK1, CR_02300C_A, CR_02320W_A, CR_02340W_A, CR_02440W_A, CR_02460W_A, CR_02470W_A, CR_02500W_A, CR_02510W_A, CR_02660C_A, CR_02670C_A, CR_02890C_A, ATG13, CR_02970C_A, CR_03020C_A, CR_03120W_A, CR_03130W_A, CR_03190C_A,
CR_03240C_A, CR_03250C_A, CR_03260W_A, VHT1, CR_03310C_A, CR_03400W_A, CR_03410W_A, CR_03430W_A, CR_03440W_A, CR_03690W_A, CR_03700C_A, CR_03710C_A, CR_03730C_A, CR_03740C_A, CR_03780C_A, CR_03840C_A, CR_03870W_A, CR_04220C_A, CR_04500C_A, CR_04600W_A, CR_04610C_A, CR_04620C_A, CR_04650W_A, CR_04680C_A, CR_04770C_A,
CR_04820W_A, CR_04830C_A, CR_04850C_A, CR_04860C_A, CR_04870C_A, BIR1, SAP155, CR_05130C_A, CR_05330W_A, CR_05370W_A, CR_05450C_A, CR_05540C_A, CR_05550C_A, CR_05580C_A, CR_05680C_A, CR_05710C_A, MDM36, CR_05770W_A, CR_06040W_A, CR_06060W_A, CR_06100C_A, CR_06140W_A, CR_06200C_A, CR_06220C_A, CR_06270W_A,
CR_06310W_A, CR_06320C_A, HRD1, CR_06530W_A, CR_06570C_A, CR_06580W_A, CR_06630W_A, ICE2, CR_06650C_A, CR_06870C_A, CR_06980W_A, CR_07110C_A, CR_07120C_A, CR_07170W_A, CR_07190W_A, CR_07220C_A, CR_07230W_A, CR_07250C_A, CR_07300W_A, CR_07460C_A, CR_07470W_A, CR_07540C_A, CR_07680C_A, CR_07700W_A, CR_07740W_A,
CR_07820W_A, CR_07830C_A, CR_07840C_A, CR_07870W_A, CR_07910C_A, CR_07920W_A, CR_08050C_A, CR_08080W_A, CR_08110W_A, CR_08140W_A, CR_08270W_A, CR_08280W_A, CR_08310C_A, CR_08400C_A, CR_08420W_A, CR_08440W_A, CR_08450C_A, UBC9, CR_08650C_A, CR_08670C_A, CR_08710W_A, CR_08720W_A, CR_08900C_A, CR_09040W_A, CR_09050C_A,
CR_09060W_A, CR_09070C_A, UBC7, CR_09440C_A, CR_09460C_A, PRP4, STU2, CR_09530C_A, CR_09560C_A, CR_09570W_A, CR_09590W_A, CR_09610C_A, CR_09700W_A, GNP2, CR_09930W_A, CR_09940W_A, CR_10000C_A, CR_10040W_A, CR_10060W_A, PPP1, CR_10380C_A, CR_10460W_A, CR_10600C_A, CR_10730C_A, CSM1,
CR_10760C_A, CR_10770W_A, SMD1, CR_10830C_A, CSA1, CSA2, CSE4, CSM3, CSP1, CSP2, CST5, CTA2, CTA24, CTA4, CTA7, CTM1, CTR1, CTR2, CUE5, CUP1, CUP2, CUP9, CWH43, CWT1, CYB5,
CYC3, CYS3, DAL1, DAL5, DAL7, DAL9, DBF2, DBF4, DBR1, DCC1, DCK1, DDR48, DES1, DFG5, DFI1, DIP5, DJP1, DLH1, DNA2, DOT6, DPM1, DPM2, DPP1, DPP2, DRE2,
DTD2, DUG3, DUR1,2, DUR3, DYN1, EAP1, EBP1, ECE1, ECI1, ECM21, ECM22, ECM33, ECM331, ECM7, EFB1, EFG1, EHD3, EHT1, ELC1, ELP3, EMC9, EMP24, EPL1, ERG1, ERG10,
ERG11, ERG13, ERG2, ERG25, ERG251, ERG27, ERG3, ERG4, ERG5, ERG6, ERG7, ERG9, ERV25, ERV29, ERV46, EST1, EXG2, EXM2, EXO70, FAA2, FAD2, FAR1, FAS1, FAS2, FAV1,
FAV2, FBA1, FBP1, FDH1, FDH3, FEN1, FEN12, FET31, FET34, FET99, FGR13, FGR23, FGR29, FGR3, FGR34, FGR37, FGR41, FGR42, FGR46, FGR6-10, FLC1, FLC3, FOX2, FRE3, FRE30,
FRE7, FRP1, FRP2, FRP3, FRP5, FRP6, FRS1, FRS2, FTR1, FTR2, FUM12, FZO1, GAC2, GAL1, GAL10, GAL102, GAL4, GAL7, GAP4, GAP6, GAT1, GCD6, GCN3, GCN4, GCR3,
GCS1, GCV2, GDE1, GDH2, GDH3, GDI1, GDT1, GEF2, GFA1, GIG1, GIN1, GIN4, GIT1, GIT3, GIT4, GLC7, GLK1, GLK4, GLN3, GLN4, GLO3, GNP1, GPA2, GPH1, GPI8,
GPM1, GPM2, GPR1, GPX2, GRE3, GRR1, GRX3, GSC1, GST1, GTT1, GTT13, GUK1, GYP5, HAL21, HAL22, HAP2, HAP3, HAP31, HAP43, HCM1, HCR1, HEM1, HEM13, HET1, HEX3,
HFL2, HGC1, HGT1, HGT19, HGT4, HGT6, HHF1, HHF22, HHT1, HHT2, HHT21, HIP1, HIR1, HIS1, HIS4, HIT1, HMG1, HMI1, HMO1, HMS1, HMX1, HNM1, HOF1, HOG1, HOL4,
HOM2, HOS3, HPA2, HPD1, HPT1, HRR25, HSK3, HSL1, HSP104, HSP21, HSP31, HST1, HTA1, HTA2, HTA3, HTB1, HTS1, HWP1, HXK2, HYR1, HYR3, ICL1, IDI1, IFA14, IFE1,
IFE2, IFF3, IFF4, IFF5, IFF6, IFM1, IFM3, IFR1, IFR2, IFU5, IHD1, ILS1, IMH3, INN1, INO1, INO2, INO4, INT1, IPK1, IPL1, IQG1, IRA2, IRE1, IRO1, IRR1,
ISA2, IST2, ISU1, ITR1, ITS1, ITS2, JEN2, KAP120, KAR4, KCH1, KEL1, KEX2, KGD2, KIN3, KIP1, KIP2, KIP4, KIS1, KRE1, KRE9, KSP1, KTI11, LAG1, LEU2, LEU5,
LIP2, LIP3, LIP4, LMO1, LPI9, LRG1, LSC1, LSC2, LSP1, LTE1, MAC1, MAE1, MAK21, MAK32, MAL2, MAL31, MAS1, MBF1, MCA1, MCD1, MCD4, MCM1, MDG1, MDH1-1, MDJ1,
MDM10, MDM34, MDR1, MEC1, MED3, MED9, MET1, MET10, MET14, MET15, MET28, MET4, MEU1, MGE1, MHP1, MIF2, MIM1, MIS11, MIT1, MKK2, MLC1, MLS1, MNN15, MNN2, MNN23,
MNN24, MNT1, MOB1, MOB2, MOH1, MON2, MP65, MPH1, MPP10, MPS1, MPT5, MRP17, MRP8, MRPL19, MRPL6, MRR1, MRS4, MRV1, MRV2, MRV3, MRV4, MRV5, MRV6, MRV8, MSB1,
MSB2, MSH3, MSH6, MSN5, MSO1, MSS51, MSW1, MTLALPHA2, MUC1, MUQ1, MVB12, MVD, MYO1, MYO2, NAB3, NAD5, NAG6, NAM7, NAP1, NAR1, NAT4, NBN1, NBP35, NCE102, NCP1,
NDH51, NDT80, NIP100, NMA111, NOP14, NPL6, NPR1, NPR2, NRM1, NRP1, NTH1, NUO1, OFD1, OFR1, OLE1, OLE2, OP4, OPI1, OPT2, OPT3, OPT4, OPT6, ORM1, OSM1, OYE2,
OYE23, PAM16, PAN6, PBR1, PBS2, PCK1, PCL2, PDC12, PDE2, PDI1, PDK2, PDR17, PDS5, PDX3, PEA2, PEP12, PET9, PEX11, PEX13, PEX22, PEX4, PEX5, PFK1, PFK2, PFK26,
PFY1, PGA10, PGA11, PGA13, PGA14, PGA17, PGA18, PGA23, PGA25, PGA26, PGA30, PGA32, PGA33, PGA34, PGA37, PGA38, PGA39, PGA4, PGA44, PGA45, PGA46, PGA48, PGA54, PGA55, PGA56,
PGA57, PGA59, PGA60, PGA61, PGA62, PGA63, PGA7, PGM2, PHO112, PHO113, PHO114, PHO13, PHO23, PHO4, PHO84, PHO85, PHR1, PHR2, PIN3, PLB3, PLB5, PLC2, PLD1, PMA1, PMC1,
PMM1, PMR1, PMT2, POB3, POL1, POL2, POL93, POP3, POR1, POX18, PPS1, PRB1, PRD1, PRI2, PRM1, PRO1, PRO3, PRP22, PRR2, PRS5, PRX1, PRY1, PSA2, PSD1, PSO2,
PSP1, PTC4, PTC5, PTC8, PTH2, PTP1, PTP2, PTP3, PUT1, PUT2, PXA1, PXA2, PXP2, QDR3, RAC1, RAD51, RAD52, RAX1, RAX2, RBD1, RBF1, RBT4, RBT5, RCA1, RCT1,
RDH54, RDI1, RDN18, RDN25, RDN58, REG1, RFA2, RFC4, RFC5, RFX2, RGA2, RGD3, RHD2, RHD3, RHO1, RHO2, RHO3, RIA1, RIB1, RIB3, RIB4, RIM1, RIM101, RIM11, RIM15,
RIM21, RIM8, RMT2, RNH35, RNR1, RNR21, RNR22, RNY11, ROM2, RPC10, RPC19, RPF1, RPL10, RPL20B, RPL24A, RPL9B, RPR1, RPS4A, RPS6A, RRD1, RRNL, RRNS, RSN1, RSR1, RTA2,
RTA4, RVB2, RVS161, RVS167, SAC7, SAH1, SAL6, SAM2, SAM50, SAP2, SAP4, SAP5, SAP6, SAP8, SBP1, SCO1, SCP1, SCS7, SCT1, SCW11, SCW4, SDS22, SDS24, SEC14, SEC2,
SEC24, SEC4, SEC61, SEC62, SEC65, SEC9, SEF1, SEN1, SEO1, SEP7, SER33, SES1, SET3, SFC1, SFH5, SFL2, SFP1, SFT1, SGA1, SGO1, SGS1, SGT1, SHA3, SHE3, SHM1,
SIR2, SIT1, SIZ1, SKN1, SKN7, SKP1, SLC1, SLD1, SLN1, SLR1, SMC3, SMC6, SMF3, SMI1, SMM1, SMT3, SNF1, SNF4, SNF7, SNG3, SNG4, SNM1, SNT1, SOD4, SOD5,
SOD6, SOF1, SOL1, SPB1, SPC3, SPE2, SPL1, SPO7, SPO72, SPR1, SPT14, SPT23, SPT3, SPT5, SRB1, SRD1, SRR1, SRT1, SSA2, SSH1, SSK1, SSN6, SSN8, SSR1, SSU1,
SSU81, SSY1, SSY5, STB3, STB5, STD1, STE11, STF2, STI1, STP2, STR2, STT3, SUA71, SUA72, SUI3, SUN41, SUP35, SUR2, SUR7, SVF1, SWI4, SWR1, SYG1, TAF19, TAR1,
TAZ1, TBP1, TCO89, TEC1, TEM1, TEN1, TERT, TES15, TFB3, TFG1, TGL99, TIF, TIF11, TIM13, TIM17, TIM22, TLO10, TLO34, TLO4, TLO7, TLO9, TOK1, TOM7, TOP2, TOR1,
TOS1, TOS4, TPI1, TPK1, TPM2, TPS1, TPS3, TRK1, TRR1, TRY3, TRY6, TSA1, TSA1B, TSM1, TUB1, TUB2, TUP1, TUS1, TYE7, UAP1, UBA4, UBC15, UBI4, UCF1, UEC1,
UGA6, UGP1, UME6, UPC2, URA2, URA6, URA7, URK1, UTP22, UTR2, VAC7, VAC8, VAN1, VAS1, VID21, VPH1, VPH2, VPS1, VPS21, VPS28, VTC4, WAL1, WOR3, WRS1, WSC2,
XKS1, XYL2, YAF9, YCG1, YCK2, YHB1, YHB4, YHB5, YHM1, YKT6, YME1, YNK1, YPS7, YPT1, YPT52, YPT53, YTH1, YVC1, ZCF15, ZCF2, ZCF20, ZCF21, ZCF23, ZCF27, ZCF3,
ZCF30, ZCF31, ZCF39, ZCF6, ZDS1, ZSF1, tD(GUC)5, tD(GUC)7, tE(UUC)3, tE(UUC)4, tF(GAA)1, tF(GAA)4, tL(AAG)1, tL(CAA)4, tP(UGG)3, tR(CCU)1, tR(UCU)1, tS(AGA)1, tS(CAG)1, tS(GCU)2, tS(UGA)3, tV(AAC)3

RNA-seq analysis - WT vs TF Deletion (indirect evidence; PMID 39078139). Strain SC5314-del-rme1. Condition: Grown overnight in 5 mL YPD at 30 °C, then inoculated into RPMI-1640 for biofilm-like conditions (OD600 = 0.5; 37 °C, static, sealed vials, 30 h). Transcription factor gene deletion in a Δrme1 strain. Genes positively regulated (1547):
AAT1, AAT21, AAT22, ABC1, ABP2, ACC1, ACS1, ACS2, ADA2, ADE13, ADE2, ADE8, ADH1, ADH2, ADH4, ADH5, ADK1, ADO1, ADR1, AFG1, AFG3, AFT2, AGA1, AGC1, AHR1,
ALD5, ALG11, ALG6, ALO1, ALS1, ALS2, ALS3, ALT1, AMS1, APE3, ARF1, ARF3, ARG81, ARH2, ARL3, ARO8, ARO9, ARP8, ARP9, ARR3, ASH2, ASR3, ATO1, ATO9, ATP16,
ATP20, ATP4, AUR1, AXL1, AXL2, BAS1, BAT22, BBC1, BDF1, BEM1, BEM2, BGL2, BGL22, BLP1, BMH1, BMS1, BMT1, BMT4, BMT5, BNA4, BNI4, BRE1, BRF1, BRG1, BUD14,
BUD2, BUD20, BUR2, C1_00090W_A, C1_00190C_A, C1_00200C_A, C1_00210C_A, C1_00270W_A, ATG18, C1_00460W_A, C1_00520W_A, KRP1, C1_01360C_A, HOT1, C1_01400C_A, C1_01510W_A, C1_01620C_A, C1_01720C_A, C1_01840C_A, C1_01860W_A, C1_01910W_A, C1_01950C_A, C1_01970W_A, C1_02210W_A, C1_02220C_A,
C1_02320C_A, C1_02690C_A, PMP5, C1_02730W_A, C1_02760W_A, C1_03120W_A, ARP7, C1_03330C_A, C1_03370W_A, C1_03470C_A, C1_03490W_A, C1_03750W_A, C1_03870C_A, CIS308, IFD1, C1_04110W_A, C1_04180W_A, C1_04220C_A, C1_04430C_A, C1_04460C_A, C1_04490W_A, C1_04580C_A, C1_04590W_A, C1_05150C_A, C1_05160C_A,
C1_05180C_A, C1_05320C_A, C1_05330C_A, C1_05360C_A, C1_05690C_A, C1_05740C_A, C1_05790W_A, C1_05890W_A, C1_05900W_A, C1_05920W_A, C1_05950C_A, C1_05970W_A, C1_06150W_A, C1_06160W_A, C1_06190C_A, C1_06220C_A, C1_06620C_A, C1_06630W_A, C1_06920C_A, C1_07060C_A, C1_07130C_A, C1_07150W_A, C1_07160C_A, C1_07450W_A, C1_07530W_A,
C1_07560W_A, C1_07640C_A, C1_07650W_A, C1_07950C_A, C1_07960W_A, C1_07980C_A, SFH1, C1_08240C_A, C1_08340C_A, C1_08350C_A, C1_08630W_A, C1_08710W_A, C1_08730W_A, C1_08800W_A, C1_09040C_A, C1_09110W_A, MNN47, C1_09210C_A, C1_09220W_A, C1_09320C_A, C1_09650W_A, C1_09770W_A, C1_09780C_A, C1_09790C_A, CUB1,
C1_09910C_A, C1_10110W_A, C1_10190W_A, C1_10240C_A, C1_10340W_A, C1_10440W_A, C1_10840C_A, C1_10850W_A, C1_11050W_A, C1_11250W_A, C1_11260C_A, C1_11270W_A, C1_11430W_A, C1_11580W_A, YSF3, CIS312, C1_11720W_A, C1_11730W_A, C1_11850W_A, C1_12040W_A, C1_12110C_A, C1_12330W_A, C1_12350W_A, C1_12370W_A, C1_12470W_A,
C1_12480W_A, C1_12530C_A, C1_12610W_A, C1_12640W_A, MMS2, C1_12750C_A, C1_12760W_A, C1_12820C_A, C1_12830C_A, C1_12840W_A, C1_12860C_A, C1_12900W_A, C1_12980W_A, C1_12990W_A, C1_13000W_A, C1_13010W_A, C1_13040C_A, C1_13100W_A, C1_13130C_A, C1_13250W_A, CGA1, C1_13500C_A, C1_13560W_A, C1_13810W_A, C1_13820C_A,
C1_14180W_A, C1_14320C_A, C1_14330W_A, C1_14350W_A, C1_14450C_A, C1_14630C_A, HMA1, C2_00220C_A, C2_00230W_A, C2_00270C_A, C2_00280C_A, C2_00320W_A, C2_00350W_A, C2_00590W_A, C2_00600C_A, C2_00690W_A, C2_00790C_A, C2_01030W_A, C2_01040W_A, VPS54, C2_01340W_A, C2_01870C_A, C2_01930C_A, C2_02050C_A, C2_02150C_A,
C2_02170W_A, ZRT3, C2_02190C_A, ZRC1, C2_02230C_A, C2_02280W_A, C2_02390W_A, C2_02570W_A, C2_02580W_A, SDH8, C2_02650C_A, C2_02660W_A, C2_02790C_A, C2_02870W_A, C2_02930C_A, C2_03000C_A, C2_03020C_A, C2_03130W_A, C2_03150C_A, C2_03460C_A, C2_03500W_A, C2_03530W_A, C2_03560C_A, C2_04070C_A, C2_04090W_A,
RIM111, C2_04400W_A, C2_04490W_A, C2_04610C_A, C2_04620W_A, C2_04670W_A, C2_04820W_A, C2_04870C_A, C2_05040C_A, C2_05130W_A, C2_05270W_A, C2_05300C_A, C2_05380W_A, C2_05580W_A, C2_05820W_A, C2_05910W_A, C2_06320W_A, C2_06440C_A, CIS302, C2_06560W_A, C2_06570C_A, SKY2, C2_06630C_A, C2_06920C_A, C2_06930C_A,
C2_06950C_A, C2_06990W_A, C2_07030C_A, HSH49, C2_07180W_A, C2_07220W_A, C2_07240C_A, C2_07250C_A, C2_07290W_A, C2_07370W_A, C2_07390C_A, C2_07580W_A, C2_07650C_A, C2_07680W_A, C2_07690W_A, C2_07700C_A, C2_07710W_A, C2_07720C_A, C2_07800W_A, C2_07840W_A, C2_07860W_A, C2_07870C_A, C2_08020C_A, C2_08090W_A, C2_08320C_A,
C2_08330W_A, C2_08340C_A, C2_08400C_A, C2_08420W_A, C2_08620W_A, C2_08630C_A, C2_08660C_A, C2_08700C_A, C2_08840W_A, C2_08850C_A, IRF1, C2_08910C_A, C2_08920W_A, C2_08950W_A, C2_08960C_A, C2_09000C_A, C2_09050C_A, C2_09160W_A, PPR11, RHA1, C2_09510C_A, C2_09650W_A, C2_09800C_A, C2_09850C_A, C2_09870W_A,
C2_09970C_A, C2_10300C_A, C2_10320C_A, MIG2, C2_10600W_A, C2_10700C_A, C2_10830W_A, C3_00010C_A, C3_00030C_A, C3_00130C_A, C3_00140W_A, C3_00150W_A, C3_00160C_A, C3_00170C_A, C3_00190W_A, C3_00230C_A, C3_00400C_A, C3_00450C_A, C3_00570C_A, C3_00610W_A, C3_00620C_A, C3_00990C_A, C3_01020W_A, C3_01190C_A, C3_01540W_A,
C3_01800C_A, PAL1, C3_01940C_A, C3_02260C_A, C3_02290W_A, C3_02330C_A, C3_02410C_A, C3_02570W_A, C3_02580C_A, C3_02660W_A, C3_02690C_A, C3_02710W_A, C3_02720W_A, C3_02790W_A, C3_02890C_A, C3_02900W_A, C3_02910W_A, C3_02980C_A, C3_03210W_A, C3_03370C_A, C3_03770C_A, C3_04150W_A, C3_04190W_A, C3_04540C_A, C3_04630W_A,
C3_04650W_A, C3_04720C_A, C3_04750W_A, C3_04840C_A, C3_04870W_A, C3_04920C_A, C3_05150W_A, C3_05400C_A, C3_05460W_A, C3_05760W_A, C3_05880C_A, C3_05950W_A, HAL3, C3_05990C_A, C3_06140W_A, C3_06150W_A, C3_06270C_A, C3_06280W_A, C3_06420C_A, C3_06490W_A, C3_06540C_A, C3_06550C_A, C3_06660C_A, C3_06670C_A, C3_06700C_A,
C3_06710W_A, C3_06740W_A, IML3, C3_07070C_A, C3_07280C_A, C3_07290W_A, C3_07370W_A, C3_07430W_A, C3_07540C_A, C3_07550C_A, C3_07740W_A, C3_07800C_A, C3_07850W_A, C3_07940W_A, C4_00050W_A, C4_00070C_A, C4_00080C_A, C4_00190W_A, C4_00260W_A, C4_00330C_A, C4_00380W_A, C4_00460C_A, C4_00660W_A, C4_00950C_A, C4_01220C_A,
